# Picropodophyllin
KEGG compound C10871

Properties
Formula: C22H22O8
Exact mass: 414.1315
Mol weight: 414.40

Classification
Phytochemical compounds > Phenylpropanoids > Lignans > Lignans

Cross-references
CAS: 477-47-4
PubChem: 13054
KNApSAcK: C00002619 C00033300
NIKKAJI: J112.698I
